MNXR195997: GDP-mannose:undecaprenyl-phosphate D-mannosyltransferase

Reaction: GDP (MNXM1103285) + D-Mannosyl-1-phosphoundecaprenol (MNXM1370891) + H(+) (MNXM1) = GDP-alpha-D-mannose (MNXM1104188) + di-trans,poly-cis-Undecaprenyl phosphate (MNXM1372531)
Mass and charge balanced.
Compounds:
- GDP (MNXM1103285; chebi:58189), C10H12N5O11P2, charge -3, SMILES NC1=NC2=C(N=CN2[C@@H]2O[C@H](COP(=O)([O-])OP(=O)([O-])[O-])[C@@H](O)[C@H]2O)C(=O)N1
- D-Mannosyl-1-phosphoundecaprenol (MNXM1370891; keggC:C15542), C61H101O9P, charge 0, SMILES CC(C)=CCC/C(C)=C/CC/C(C)=C/CC/C(C)=C\CC/C(C)=C\CC/C(C)=C\CC/C(C)=C\CC/C(C)=C\CC/C(C)=C\CC/C(C)=C\CC/C(C)=C\COP(=O)(O)O[C@@H]1O[C@H](CO)[C@@H](O)[C@H](O)[C@@H]1O
- H(+) (MNXM1; mnx:PROTON), H, charge 1, SMILES [H+]
- GDP-alpha-D-mannose (MNXM1104188; chebi:57527), C16H23N5O16P2, charge -2, SMILES NC1=NC2=C(N=CN2[C@@H]2O[C@H](COP(=O)([O-])OP(=O)([O-])O[C@H]3O[C@H](CO)[C@@H](O)[C@H](O)[C@@H]3O)[C@@H](O)[C@H]2O)C(=O)N1
- di-trans,poly-cis-Undecaprenyl phosphate (MNXM1372531; keggC:C17556), C55H91O4P, charge 0, SMILES CC(C)=CCC/C(C)=C/CC/C(C)=C/CC/C(C)=C\CC/C(C)=C\CC/C(C)=C\CC/C(C)=C\CC/C(C)=C\CC/C(C)=C\CC/C(C)=C\CC/C(C)=C\COP(=O)(O)O
EC numbers: 2.4.1.54 (undecaprenyl-phosphate mannosyltransferase)

The same reaction in each source database:
- KEGG R07257 (GDP-mannose:undecaprenyl-phosphate D-mannosyltransferase): GDP-mannose + di-trans,poly-cis-Undecaprenyl phosphate <=> GDP + D-Mannosyl-1-phosphoundecaprenol
